Apoptosis leads to Emphysema
Key event relationship 2675, AOP-Wiki
Upstream event: Apoptosis
Downstream event: Emphysema

Part of:
- Adverse outcome pathway of PM-induced respiratory toxicity (AOP 452)